Organism: Bos taurus
Type: enzyme
General function: Involved in zinc ion binding
Specific function: Regulates centrosome duplication, probably by inhibiting the kinase activity of ROCK2. Proposed to act as co-chaperone for HSP90. May play a role in the regulation of NOD1 via a HSP90 chaperone complex. In vitro, has intrinsic chaperone activity. This function may be achieved by inhibiting association of ROCK2 with NPM1. Involved in stress response. Prevents tumorigenesis (By similarity).

Associated metabolites:
Zinc

Protein: Cysteine and histidine-rich domain-containing protein 1 (gene CHORDC1, UniProt Q29RL2, BMDBP02390)